A drug

Properties:
  Formula: C20H33N2O. CH3SO4
  Exact mass: 428.2345
  Mol weight: 428.59

Efficacy:
  Antispasmodic, Muscarinic acetylcholine receptor antagonist

Targets:
  CHRM3

Pathways of the targets:
  Calcium signaling pathway (hsa04020)
  Neuroactive ligand-receptor interaction (hsa04080)
  Cholinergic synapse (hsa04725)
  Gastric acid secretion (hsa04971)

Class:
  Neuropsychiatric agent
  DG01491  Muscarinic cholinergic receptor antagonist

The drug described above: Hexocyclium metilsulfate (INN)
KEGG drug D01003
Also called: Hexocyclium methyl sulfate; Tral (TN)

Classification:
  Anatomical Therapeutic Chemical (ATC) classification > A ALIMENTARY TRACT AND METABOLISM > A03 DRUGS FOR FUNCTIONAL GASTROINTESTINAL DISORDERS > A03A DRUGS FOR FUNCTIONAL GASTROINTESTINAL DISORDERS > A03AB Synthetic anticholinergics, quaternary ammonium compounds > A03AB10 Hexocyclium
  Drug groups > Neuropsychiatric agent > DG01491  Muscarinic cholinergic receptor antagonist > DG00039  Hexocyclium
  Target-based classification of drugs > G Protein-coupled receptors > Rhodopsin family > Acetylcholine (muscarinic) > CHRM3

Comment:
  Quaternary ammonium compound
  ATC code: A03AB10
  Chemical structure group: DG00039

Cross-references:
  CAS: 115-63-9
  PubChem: 7848066
  ChEBI: 5708
  LigandBox: D01003
  J-GLOBAL: J388.817G
